Gamma-glutamyl phosphate reductase (proA, b0243, UniProt P07004); also called GPR, Glutamate-5-semialdehyde dehydrogenase, Glutamyl-gamma-semialdehyde dehydrogenase, GSA dehydrogenase

Organism: Escherichia coli K-12 MG1655
EC: 1.2.1.41
Location: Cytoplasm
General function: Involved in oxidoreductase activity
Specific function: Catalyzes the NADPH dependent reduction of L-gamma- glutamyl 5-phosphate into L-glutamate 5-semialdehyde and phosphate. The product spontaneously undergoes cyclization to form 1-pyrroline-5-carboxylate

Metabolites:
Hydrogen ion; Inorganic phosphate; L-Glutamic acid 5-phosphate; L-Glutamic-gamma-semialdehyde; NADP; NADPH; Phosphate; Pyrrolidonecarboxylic acid

Gene Ontology:
Function: binding; catalytic activity; glutamate-5-semialdehyde dehydrogenase activity; NADP or NADPH binding; nucleotide binding; oxidoreductase activity; oxidoreductase activity, acting on the aldehyde or oxo group of donors; oxidoreductase activity, acting on the aldehyde or oxo group of donors, NAD or NADP as acceptor
Process: cellular amino acid and derivative metabolic process; cellular amino acid metabolic process; cellular metabolic process; glutamine family amino acid metabolic process; metabolic process; oxidation reduction; proline biosynthetic process; proline metabolic process

References:
PMID 9278503, PMID 6089111, PMID 16738553, PMID 1282191